Pathway figure: Systemic Microvascular Dysfunction in Heart Failure with Preserved Ejection Fraction
Paper: The Role of Systemic Microvascular Dysfunction in Heart Failure with Preserved Ejection Fraction. Jerremy Weerts, et al. Biomolecules. 2022 Feb;12(2):278. PMC8961612, F2
Automatic matches of the figure's words to Homo sapiens gene names (unchecked): NPR1, MTG1, SGCB, GUCY1A2, GUCY1A1, GUCY1B1, GUCY1B2, PRKG1, ALDH7A1, PDE2A, PDE9A, PDE10A, PDE11A, PDE1A, PDE1B, PDE1C, PDE3A, PDE3B, PDE4A, PDE4B, PDE4C, PDE4D, PDE6A, PDE6B, PDE6C, PDE7A, PDE7B, PDE8A, PDE8B, NT5C2

Caption: Interventions targeting MVD in HFpEF. The effects of different pharmacological interventions (blue) on the NO-sGC-cGMP-PKG pathway in MVD in HFpEF. ROS causes impaired NO bio-availability, subsequently disturbing the downstream signalling. The entire pathway offers different targets for therapy. cGMP, Cyclic guanosine monophosphate; EC, endothelial cell; Fpassive, passive force; NO, nitric oxide; NO2−, nitrite; NP, natriuretic peptides; NPRA, Natriuretic peptide Receptor Type A; O2−, superoxide; ONOO−, peroxynitrite; PDE-i, phosphodiesterase inhibitors; PKG, protein kinase G; ROS, reactive oxygen species; sGC, soluble guanylate cyclase; SGLT2-i, sodium-glucose co-transporter-2 inhibitor; SMC, smooth muscle cell.
